Reaction: spermidine + 2-oxoglutarate = N-(3-aminopropyl)-4-aminobutanal + L-glutamate
Mass and charge balanced.

The same reaction in each source database:
- MetaCyc: spermidine + 2-oxoglutarate <=> N-(3-aminopropyl)-4-aminobutanal + L-glutamate

Names: putrescine--2-oxoglutarate transaminase
EC numbers: 2.6.1.82 (putrescine--2-oxoglutarate transaminase)
Source identifiers: MetaCyc RXN-22064
MetaNetX MNXR193630
